Vitamin E (part 1 of 3)
Homo sapiens, Comparative Toxicogenomics Database, MeSH D014810

Vitamin E results in increased expression of mRNA:
- AAMP, ABHD2, ABHD4, ACAA2, ACADS, ACO2, ACOT2, ACTB, ACTN4, ACTR1A, ACTR1B, ADAP1, ADCY6, ADD1, ADGRB1, ADISSP, ADRA2C, ADRM1, AEBP1, AEN, AHNAK, AHNAK2, AHSA1, AK1, AKR1B1, AKR1C2, AKT1, ALDOA, ALG3, AMBRA1, ANAPC15, ANXA6, AP1M2, AP2A2, AP2M1, AP2S1, AP3S2, APEX1, APLP2, APOL1, APOL3, APOM, APPBP2, AQP1, AQP3, ARF3, ARF5, ARHGAP10, ARHGAP8, ARHGDIA, ARL4D, ARL6IP4, ARPC1A, ARPC4, ASAP3, ASB1, ATF5, ATOX1, ATP5F1B, ATP6V0D1, BABAM1, BABAM2, BAG6, BANF1, BAP1, BATF, BAZ1B, BCAP31, BCL2L1, BIN1, BLTP2, BLVRA, BMP4, BRD2, BRF2, BRMS1, BSCL2, BST2, C11orf68, C19orf73, C1orf216, C1S, C8orf33, CALM3, CALU, CAMK2B, CAP1, CAPG, CAPNS1, CAPZB, CASP9, CAVIN1, CAVIN3, CBX6, CBX7, CBY1, CCHCR1, CCND1, CCND2, CCS, CD1C, CD2BP2, CD63, CD99, CDC25B, CDC42BPA, CDH3, CDK4, CEP164, CERK, CES1, CFLAR, CHST3, CHST6, CIAO2B, CIB2, CIRBP, CKB, CLIC1, CLN3, CLTB, CLU, CMTR1, CNN1, CNPY3, COL18A1, COL4A1, COL6A2, COL6A3, COLGALT2, COPE, COPS6, COPZ2, COQ9, CPNE1, CPSF1, CREB3, CRYBG2, CSNK2B, CSPG4, CSRP1, CST3, CTDNEP1, CTDSPL, CTNNBL1, CUEDC2, CUL4A, CXCR1, CYFIP1, DAAM2 (PMID 19244175)
- DAPK3, DCAF8, DCN, DCTN3, DDAH2, DDOST, DDX39B, DDX41, DEDD, DENND2B, DENND5A, DES, DHPS, DHRS1, DHRS4, DIO2, CCDC85B, DLST, DNAJC7, DNPH1, DOHH, DOK1, DPT, DPYSL3, DRC4, DRG2, DXO, DYNC1H1, ECSIT, EDF1, EEF1A2, EEF1D, EFCAB14, EFEMP2, EFHD2, EGLN2, EHD2, EIF2B2, EIF3B, EIF3K, EIF4A1, EIF4EBP2, EIF4G1, EIF5A, EIF6, EMC6, EMC9, EMILIN1, EML2, EMP3, ENDOG, ENO1, ENO2, ENTPD1, EPB41L2, EPN2, ERCC1, ERCC3, ESS2, EVL, EWSR1, EXOSC4, EXT1, EYA2, EZH1, F10, FABP3, FAIM, FAM107A, FAM53B, FAM89B, FARSA, FBLN1, FBXL7, FBXO17, FBXO31, FBXW2, FIBP, FIS1, FKBP1A, FLII, FLNA, FLOT1, FRAT1, FST, FUS, FXR2, FXYD6, ACKR1, FZR1, G0S2, GAB2, GALR3, GAPDH, GATD3, GBP, GDI1, GFOD1, GFUS, GIMAP5, GIPC1, GLG1, GLI2, GMPPA, GNAZ, GOLGA3, GPI, GPKOW, GPR107, GPX3, GRHPR, GRN, GSK3A, GSN, GSTK1, GSTM5, GSTP1, H6PD, HAGH, HARS1, HAUS4, HCFC1, HDAC1, HDAC5, HEMK1, HIF1AN, HIGD2A, HLA-B, HLA-C, HLA-DPA1, HLA-DQB1, HLA-DRA, HLA-DRB3, HLA-E, HLA-G, HMCES, HNRNPM, HOXA11, HPCAL1, HRAS, HSD11B1, HSD17B8, HSP90AB1, HSPA1A, HSPA4, HSPB1, HTRA1, ICA1, IDH3B, IDH3G (PMID 19244175)
- IDS, IDUA, IFFO1, IFI35, IFI6, IFITM1, IFITM2, IFITM3, IGFBP2, IGFBP4, IGFBP6, IGHM, IGLJ3, IK, IL13RA1, IL4R, ILK, INPP5K, INTS15, IQSEC1, IRF9, ISLR, ISYNA1, ITGA3, ITM2C, ITPKB, KBTBD2, KCNH2, KCNJ8, KCTD2, KDM6B, KIAA0930, KLC1, KMT2B, KPNB1, LAMB2, LAMP1, LARP, LDB2, LMAN2, LMNA, LMO3, LMOD1, LPAR1, LRRC41, LRRC47, LSR, LTB, LTBP4, LY6E, LYRM4, MACROH2A2, MAGED2, MAN1B1, MAP4, MAPK11, MB, MCAM, MCRS1, MDH2, MDK, MEA1, MED15, MED27, RAB8A, MFAP2, MFGE8, MGP, MIA, MLF2, CASC3, MMP2, MMP24, MMS19, CAB39, MOXD1, MPRIP, MPST, MPZL1, MRM3, MRPL11, MRPL12, MRPL2, MRPL24, MRPL34, MRPL4, MRPL49, MRPL9, MSN, MSRA, MTCH2, MUL1, MX1, MYL6, MYL9, MYO18A, NAA10, NACAD, NACC2, NAGK, NBAS, NCDN, NDRG2, NDUFB8, NDUFS3, NDUFV1, NEDD8, NENF, NF2, NFE2L1, NFKBIB, NFYC, NHP2, NOMO2, NOSIP, NPEPL1, NPEPPS, NR2F1, NR2F2, NSFL1C, NT5DC2, NUDC, NUDT18, NUP93, NUTF2, OAZ2, OGFR, OLFML3, OS9, OSR2, PAFAH1B3, PAK2, PALM2AKAP2, PARL, PARN, PARP1, PBXIP1, PCDHGC3, PCGF1, PCOLCE, PCSK7, PDGFRA, PDGFRB, PDLIM2, PDLIM4, PDLIM7, PEA15, PEBP1, PECAM1, PEF1 (PMID 19244175)
- PEMT, PES1, PEX5, PFDN2, PFDN5, PFKL, PFKP, PFN1, PHB1, PHC2, PI4KB, PIH1D1, PIK3CD, PIM1, PINK1, PIP4K2C, PJA1, PKD1, PKM, PLAAT3, PLAAT4, PLEKHJ1, PLEKHO1, PLEKHO2, PLLP, PLPP3, PML, PMVK, POLR2C, POR, PPIB, PPIC, PPM1J, PPME1, PPP1CA, PPP1R10, PPP1R12B, PPP2R1A, PPP4C, PRDM2, PRDX2, PRELP, PRMT1, PRMT2, PRPF3, PRPF6, PRR14, PRUNE1, PSAP, PSMB2, PSMB3, PSMB4, PSMB5, PSMB6, PSMB9, PSMC1, PSMC4, PSMD2, PSMD4, PTGDS, PTGES, PTMS, PTPA, PTPN6, PUF60, PYGB, PYGO2, QSOX1, QTRT1, RAB2A, RAB31, RABAC1, RAI14, RALY, RANBP3, RANGAP1, RARRES2, RASGRP2, RASSF1, RBFOX2, RBM14, RBM42, RBP1, RBPMS, RFNG, RFTN1, RGS2, RHOG, RNASET2, RNF113A, RNF5, RNPS1, RPL10, RPP20, RPRD2, RPRM, RRAGA, RRP7A, RRS1, RSAD1, RTL8A, RTL8C, S100A11, S100A6, SCAMP3, SDC2, SDC3, SDF2L1, SDHC, SEC13, EXOC3, SELENOW, SEPHS1, SEPTIN6, SEPTIN8, SERINC3, SERPINF1, SERPING1, SF3A2, SF3B5, SIPA1L3, SKI, SKP1, SLC25A1, SLC25A4, SLC25A6, SLC29A1, SLC39A1, SLC39A2, SLC47A1, SLC6A8, SLF2, SMAD3, SMAP1, SMARCD2, SMG5, SMG6, SMOX, SMPD4, SMTN, SNF8, SNRNP35, SNRPB, SNRPD3, SNU13, SNX17, SNX6, SPAG7, SPATA20, SPEG (PMID 19244175)
- SPPL2B, SPTAN1, SRSF9, STAB1, STAT5A, STAT5B, STK38, STOM, STOML1, STOML2, STT3A, STUB1, STYXL1, SUMO2, SUN2, SUPT4H1, SUPT5H, SURF2, SWAP70, SYDE1, SYNDIG1, SYNGR1, SYNJ2, SYNPO, TADA3, TAF6, TAGLN, TARBP2, TAX1BP3, TBCB, TCEA2, TCF21, TCF7L1, VPS72, TERF2IP, TFEB, TGFBI, THADA, THAP4, THY1, THYN1, TIMP1, TIMP3, TKT, TLN1, TMBIM1, TMEM11, TMEM176A, TMEM186, TMEM208, TMEM222, TMEM63A, TMPRSS6, CLEC3B, TNS1, TNS2, TOR3A, TOX4, TP53, TPI1, TPM2, TPP1, TRA2A, TRAFD1, TRAM2, TRAPPC3, TRIM44, TRIP6, TRMT112, TRO, TSC2, TSPAN14, TSR3, TUBA1B, TUBA1C, TUBA3C, TUBA4A, TUBB, TUBB2B, TUBB3, TUBB4B, TXLNA, TYMP, TYW2, U2AF1, UBA1, UBAP2L, UBE2L3, UBE2Z, UBE4B, UBL4A, UBN1, UCHL1, UQCRC1, USF2, VARS2, VAT1, VIPAS39, VKORC1, VPS13D, VPS39, VPS4A, VSTM4, VTI1B, VWF, WASF2, WBP2, WDR1, WDR4, WDR83OS, WFDC2, WLS, WRAP53, XKR8, XRCC6, YIPF3, ZBED1, ZBTB18, ZCWPW1, ZER1, ZNF212, ZNF219, ZNF768, ZYX (PMID 19244175)
- DNMT1, MLH1 (PMID 29854080)
- NFE2L2, NQO1 (PMID 30513525)
- AKR1B10 (PMID 34767876)
- HMOX1 (PMID 15571180)
- LCMT2 (PMID 9359698)

Vitamin E results in decreased expression of mRNA:
- AASS, ABHD14A, ABHD2, ACP1, ACTA2, ACVR2A, ADAM17, ADAMTS5, ADARB1, ADD3, ADH7, AGAP4, AGRN, AGTPBP1, AHR, AIMP1, AKAP13, ALDH6A1, ALKBH1, AMY2A, ANGPT1, ANK3, ANKRD12, ANP32B, APBB2, APOBEC3C, APP, ARIH1, ASXL1, ATF3, ATG12, ATMIN, ATP5F1C, ATP5ME, ATP6AP2, ATP6V1C1, ATP8B1, ATRX, ATXN3, ATXN7, AUTS2, AXL, BAG5, BARD1, BAZ1A, BBX, BCL11A, BCL6, BCLAF1, BICD1, BICD2, BLTP3B, BMP2K, BPTF, BRD2, C1orf50, C2orf42, CAAP1, CALD1, CALR, CAMK2G, CAPN7, CAPRIN2, CBLB, CBX5, CCNL1, CD44, CDC14B, CDC16, CDC27, CDC42BPA, CDK13, CDS1, CEP170, CEP290, CEP350, CEP57, CEP97, CERT1, CHD1, CHORDC1, CKAP2, CLCC1, CLCN3, CLIP1, CNGB1, CNPY2, COL4A3, COMMD3, COX6A1, CPM, CCPG1, CREB1, CREBBP, CSNK1A1, CSNK1D, CSNK1G2, CSNK1G3, CSNK2A1, CSPP1, CTBP1, CTBP2, CTTN, CUL3, CUTC, CUX1, CWH43, CYP3A4, CYP3A5, CYP3A7, DAAM1, DACT1, DDX17, DDX18, DDX24, DDX39B, DENND10P1, DENND1B, DENND2D, DENND4A, DHODH, DHX9, DICER1, DMTF1, DNAJA3, DNAJB4, DNAJC2, DNAJC3, DNMT3A, DOCK1, DR1, DSC2, E2F6, ECHDC2, EDA, EDEM3, EDNRA, EFHC1, EGFR, EGR1, EHBP1, EIF2AK2, EIF3A, EIF4G1, EIF5, EIF5A, ELF1, ELOA, EMSY, ENTPD5 (PMID 19244175)
- ESRP2, ETS2, EVI5, EZR, F2R, FAM111A, FAM149A, FAM174C, FAM222B, FASTKD3, FAT4, FECH, FERMT1, FERRY3, FIG4, FLRT3, FMO5, FNBP1, FNBP4, FOLH1, FOXE1, FOXF2, FOXM1, FOXO1, FTSJ1, FXR1, GABPB2, GADD45A, GAK, GALNT1, GALNT10, GALNT3, GATAD1, GBP1, GCFC2, GDAP1L1, GGPS1, GIGYF2, GLG1, GLMN, GNG4, GOSR1, GP6, GPATCH8, GPN3, GPRIN2, GRIA2, GRK3, GSK3B, GTF2F1, GTF2H2, GTF2IRD1, GTPBP8, GUSBP15, H3-3A, H4C12, HADHA, HAUS3, HERC2P2, HES1, HIPK2, HMGB1, HMGXB4, HNMT, HNRNPR, HOMER1, HOOK1, HOXA7, HSP90AA1, HSP90B1, HSPA9, IARS1, ID2, EIF5B, IFT74, IFT81, IGF1R, IGF2BP2, IGF2R, ILF3, INTS6, KLHL27, IQCK, IQGAP1, ISCA1, ITGB3BP, JUN, KCNJ5, KHDRBS1, KIF16B, KIF1B, KIF5B, KIF5C, KIR3DX1, KLF9, KLHDC10, KLHL20, KLHL4, KPNA1, KPNA3, KPNB1, KTN1, LAD1, LARP4B, LBHD1, LINC00312, LINC00526, LIPT1, LPIN1, LRRFIP1, LSM7, LUC7L2, LUC7L3, LYN, MACF1, MAP2K7, MAP3K5, MAP3K8, MAP6D1, MAPK8, MARCHF6, MAST4, MAU2, MBD1, MBD4, MBNL1, MBOAT7, MCM3AP, SAXO6, MED1, METAP2, MIS12, MLEC, MNT, MOG, MON2, MPHOSPH10, MR1, MRPL35, MRPL44, MRPS6, SEPTIN9, MSH5, MTCL2, MTERF3, MTF2, MTFR1, MTM1, MTMR9, MYO6 (PMID 19244175)
- MYOF, N4BP1, NAA15, NAA60, NADK, NAV3, NCAPG2, NCOA2, NCOR1, NDUFA3, NDUFA7, NEK1, NEK2, NFAT5, NFATC3, NFE2L2, NFKBIA, NHSL3, NIBAN1, NINL, NIPBL, NIPSNAP3B, NKTR, NOC3L, NOL8, NOLC1, NOP56, NOVA1, NPIPB3, NR2C1, NRAS, NSUN5, NUMA1, NUP160, OGFOD1, OLAH, OR5V1, ORC6, OSBPL1A, OVGP1, PABPC1, PABPC3, PAFAH1B1, PALM2AKAP2, PAM, PARD3, PARP4P2, PARVA, PAWR, PAX4, PAXBP1, PCLAF, PCM1, PCYOX1L, PDE8A, PDLIM3, PDPK1, PELI1, PER3, PEX1, PEX16, PEX3, PHACTR2, PHF20, PHF3, PIAS1, PIAS4, PIGG, PIGH, PIK3R1, PITPNA, PKN2, PLA2G12A, PLAGL1, PLCB4, PLEKHA1, PLEKHF2, PLOD2, PMPCB, PMS1, PNISR, PNKP, PNLIPRP1, PNP, PNPLA4, POLI, PON2, PPAT, PPDPF, PPIG, PPL, PPP1R10, PPP1R9A, PPP2R1B, PPP2R3A, PRDM2, PRDX4, PRKCI, PRMT3, PRPF18, PRPF40A, PRPF6, PRR13, PRRC2C, PRRG4, PTP4A1, PTPRD, PTPRO, PTX1, PWP1, PXDN, PYCR3, R3HDM1, RAB14, RAB2A, RAB26, RAB33B, RAB3GAP2, RABGAP1, RAD23B, RALBP1, RALGPS1, RANBP2, RANBP9, RAPGEF2, RAPGEF6, RBBP6, RBFOX2, RBM25, RBM4, RBM5, RBMS1, RCHY1, RCN2, RCOR3, RECQL, REEP1, RETREG1, RGPD8, RHOBTB3, RHOQ, RIOK3, RLIM, RNASEH1, RND3, RNF111, RO60, RORA, RPL10A, RPL14 (PMID 19244175)
- RPL23, RPL27, RPL28, RPL38, RPL7, RPS19, RPS27, RPS7, RSRC2, RSRP1, RUFY1, RUFY2, RUFY3, RUNDC3B, RUNX1T1, RYBP, SACS, SART3, SASH1, SAT1, SATB1, SECISBP2, SCAF11, SCAF4, SCAPER, SCD5, SCMH1, SCML1, SDCCAG8, SDR39U1, SEC16A, SEC31A, SEC62, SEC63, SERBP1, SERTAD2, SET, SETBP1, SETD2, SETD6, SF1, SF3B1, SFSWAP, SGSM2, SHANK2, SIAH1, SIRT1, SKAP2, SKIC3, SLC11A2, SLC12A2, SLC19A1, SLC25A12, SLC25A16, SLC25A36, SLC30A5, SLC35D1, SLC4A4, SLC4A7, SLC6A2, SLC71A2, SMAD5, SMARCA5, SMARCC1, SMC5, SMC6, SMCHD1, SMURF2, SMYD2, SNRNP27, SNTB2, SNX13, SOBP, SON, SORT1, SOS1, SOX4, SOX9, SP100, SPCS2, SPEN, SPIDR, SPTB, SPTBN5, SPTLC3, SRPK1, SRPK2, SRRM2, SRSF11, SRSF7, SSR4, SSX2IP, STAG2, STAG3L4, STAT1, STC1, STK38L, STK4, STRN, STX17, SUZ12, SYNCRIP, TAF1D, TAF5L, TAF9B, TASOR, TBC1D3, TBL1X, TCAF1, TCERG1, TCF7L2, TCTN1, TDG, TENT4A, TERF1, TFB2M, TGOLN2, THBD, THOC2, THSD7A, TIA1, TIAL1, TIMM13, TIMM8A, TM6SF1, TMA16, TMC5, TMEM161B, TMEM260, TMF1, TMSB15B, TNFSF10, TNIK, TNPO1, TNPO2, TOB2, TOP1, TPR, TRA2A, IFT54, TRAPPC10, TRAPPC8, TREX1, TRIB3, TRIM14, TRIM24, TRIM27, TRIM38, TRIT1, TRMT11 (PMID 19244175)
- TRPM6, TSC22D2, TTC17, TTC24, TTC3, TTC31, TTF1, TTTY14, TUG1, TULP3, TXLNGY, UBA52, UBAP2, UBE2D1, UBE2V1, UBE3A, UBL3, UBN1, UBXN4, UGCG, UGGT2, UGT8, UPF3A, UPF3B, USP3, USP33, USP4, USP47, USP9X, USPL1, UTP11, UTP20, UTP25, VEZF1, VEZT, VGLL4, WAPL, WASHC2C, WDR19, WIPI2, WSCD1, WWP1, XPO6, XRCC2, YBX3, YLPM1, YWHAE, YY1, ZBTB11, ZBTB20, ZC2HC1A, ZC3H15, ZCCHC2, ZCCHC24, ZCCHC8, ZEB1, ZFAND5, ZFP36, ZFY, ZKSCAN1, ZMYM2, ZNF10, ZNF12, ZBTB35, ZNF141, ZNF148, ZNF180, ZNF195, ZNF239, ZNF26, ZNF274, ZNF331, ZNF337, ZNF430, ZNF44, ZNF443, ZNF492, ZNF562, ZNF573, ZNF593, ZNF665, ZNF692, ZNF85, ZNF91, ZZEF1 (PMID 19244175)
- ABCB11 (PMID 34767876)
- CYBA (PMID 15571180)
- VEGFA (PMID 20015448)

Vitamin E results in decreased expression of protein:
- IGF1R, IRS1, JUN (PMID 20015448)
- CRP, IL6 (PMID 20370442)
- HBA1 (PMID 1991440)

Vitamin E results in increased expression of protein:
- APOA1 (PMID 18458655)
- BAX (PMID 11166918)
- CDKN1B (PMID 12352461)
- LCMT2 (PMID 9359698)

Vitamin E results in increased activity of protein:
- MAPK1, MAPK3, MAPK8 (PMID 11522656)
- UROD (PMID 12030801)

Vitamin E results in increased phosphorylation of protein:
- ATF2, ELK1, JUN (PMID 11522656)

Vitamin E results in decreased activity of protein:
- ALOX5 (PMID 11325678)

Vitamin E affects the expression of protein:
- CAT (PMID 21736874)

Interactions in context:
- [Selenium co-treated with Vitamin E] results in decreased expression of AASS mRNA (PMID 19244175)
- [Selenium co-treated with Vitamin E] results in decreased expression of ACADS mRNA (PMID 19244175)
- [Selenium co-treated with Vitamin E] results in increased expression of ACOT2 mRNA (PMID 19244175)
- [Selenium co-treated with Vitamin E] results in increased expression of ADCY2 mRNA (PMID 19244175)
- [Selenium co-treated with Vitamin E] results in decreased expression of ADISSP mRNA (PMID 19244175)
- [Selenium co-treated with Vitamin E] results in decreased expression of AGPAT2 mRNA (PMID 19244175)
- [Selenium co-treated with Vitamin E] results in decreased expression of AIMP1 mRNA (PMID 19244175)
- [Selenium co-treated with Vitamin E] results in increased expression of AK3 mRNA (PMID 19244175)
- [Selenium co-treated with Vitamin E] results in increased expression of AKAP13 mRNA (PMID 19244175)
- Vitamin E inhibits the reaction [Oleic Acid results in decreased secretion of ALB protein] (PMID 23348005)
- [Selenium co-treated with Vitamin E] results in increased expression of ALG9 mRNA (PMID 19244175)
- [Selenium co-treated with Vitamin E] results in decreased expression of ANK3 mRNA (PMID 19244175)
- [Selenium co-treated with Vitamin E] results in decreased expression of ANP32B mRNA (PMID 19244175)
- [Eicosapentaenoic Acid co-treated with Docosahexaenoic Acids co-treated with Oleic Acid co-treated with Folic Acid co-treated with Vitamin B 6 co-treated with Vitamin E] results in decreased expression of APOB protein (PMID 17237316)
- Vitamin E promotes the reaction [Flavonoids inhibits the reaction [Copper results in increased oxidation of APOB protein]] (PMID 17475462)
- Vitamin E promotes the reaction [Quercetin inhibits the reaction [Copper results in increased oxidation of APOB protein]] (PMID 17475462)
- [Selenium co-treated with Vitamin E] results in decreased expression of APPBP2 mRNA (PMID 19244175)
- [Selenium co-treated with Vitamin E] results in increased expression of APRIN mRNA (PMID 19244175)
- [Selenium co-treated with Vitamin E] results in decreased expression of AQP3 mRNA (PMID 19244175)
- [Selenium co-treated with Vitamin E] results in increased expression of ARAF mRNA (PMID 19244175)
- [Selenium co-treated with Vitamin E] results in increased expression of ASB1 mRNA (PMID 19244175)
- [Selenium co-treated with Vitamin E] results in increased expression of ATF5 mRNA (PMID 19244175)
- [Selenium co-treated with Vitamin E] results in increased expression of ATMIN mRNA (PMID 19244175)
- [Selenium co-treated with Vitamin E] results in decreased expression of ATRX mRNA (PMID 19244175)
- [Selenium co-treated with Vitamin E] results in decreased expression of ATXN7 mRNA (PMID 19244175)
- Vitamin E inhibits the reaction [bioallethrin results in increased expression of BAX protein] (PMID 35511042)
- Vitamin E inhibits the reaction [cinnamaldehyde results in increased expression of BAX protein] (PMID 15566391)
- Vitamin E inhibits the reaction [Curcumin results in decreased expression of BAX protein] (PMID 30935902)
- Vitamin E inhibits the reaction [phenethyl isothiocyanate results in increased expression of BAX protein] (PMID 16054126)
- [Selenium co-treated with Vitamin E] results in decreased expression of BBX mRNA (PMID 19244175)
- [Vitamin E co-treated with Curcumin] results in decreased expression of BCL2 protein (PMID 30935902)
- Vitamin E inhibits the reaction [cinnamaldehyde results in decreased expression of BCL2 protein] (PMID 15566391)
- [Selenium co-treated with Vitamin E] results in increased expression of BCLAF1 mRNA (PMID 19244175)
- [Selenium co-treated with Vitamin E] results in decreased expression of BICD1 mRNA (PMID 19244175)
- Vitamin E inhibits the reaction [cinnamaldehyde results in decreased expression of BIRC2 protein] (PMID 15566391)
- Vitamin E inhibits the reaction [cinnamaldehyde results in decreased expression of BIRC3 protein] (PMID 15566391)
- Vitamin E inhibits the reaction [Benzo(a)pyrene results in decreased expression of BIRC5 protein] (PMID 24664296)
- [Selenium co-treated with Vitamin E] results in decreased expression of BLTP3B mRNA (PMID 19244175)
- [Selenium co-treated with Vitamin E] results in decreased expression of BPTF mRNA (PMID 19244175)
- [Selenium co-treated with Vitamin E] results in decreased expression of BRD2 mRNA (PMID 19244175)
- [Selenium co-treated with Vitamin E] results in increased expression of BSCL2 mRNA (PMID 19244175)
- [Selenium co-treated with Vitamin E] results in decreased expression of C1ORF50 mRNA (PMID 19244175)
- [Selenium co-treated with Vitamin E] results in increased expression of C2ORF42 mRNA (PMID 19244175)
- [Selenium co-treated with Vitamin E] results in decreased expression of CALR mRNA (PMID 19244175)
- [Selenium co-treated with Vitamin E] results in decreased expression of CALU mRNA (PMID 19244175)
- Vitamin E inhibits the reaction [bioallethrin results in increased cleavage of CASP3 protein] (PMID 35511042)
- Vitamin E inhibits the reaction [cinnamaldehyde results in increased activity of CASP3 protein] (PMID 15566391)
- Vitamin E inhibits the reaction [Curcumin results in decreased expression of CASP3 protein] (PMID 30935902)
- Vitamin E inhibits the reaction [osimertinib results in increased expression of CASP3 protein modified form] (PMID 28237877)
- Vitamin E inhibits the reaction [phenethyl isothiocyanate results in increased activity of CASP3 protein] (PMID 16054126)
- Vitamin E inhibits the reaction [bioallethrin results in increased cleavage of CASP9 protein] (PMID 35511042)
- [Ascorbic Acid co-treated with Vitamin E] inhibits the reaction [Air Pollutants, Occupational affects the expression of CAT protein] (PMID 20535553)
- [Ascorbic Acid co-treated with Vitamin E] inhibits the reaction [Malathion results in increased activity of CAT protein] (PMID 18655177)
- [Ascorbic Acid co-treated with Vitamin E] results in increased expression of CAT mRNA (PMID 22207723)
- Vitamin E inhibits the reaction [Aluminum results in decreased activity of CAT protein] (PMID 17709913)
- Vitamin E inhibits the reaction [Dimethoate results in increased activity of CAT protein] (PMID 20077558)
- Vitamin E inhibits the reaction [Malathion results in increased activity of CAT protein] (PMID 18655177)
- Vitamin E inhibits the reaction [Oleic Acid results in decreased activity of CAT protein] (PMID 23348005)
- Vitamin E inhibits the reaction [2,3,5-trichloro-6-phenyl-(1,4)benzoquinone results in increased phosphorylation of CAV1 protein] (PMID 35349355)
- Vitamin E inhibits the reaction [Hydrogen Peroxide results in increased expression of CAVIN1 protein] (PMID 21705337)
- [Selenium co-treated with Vitamin E] results in decreased expression of CBX5 mRNA (PMID 19244175)
- [Vitamin E co-treated with Quercetin co-treated with kaempferol co-treated with 3,4-dihydroxyphenylethanol] results in decreased expression of CCL5 mRNA (PMID 16797527)
- Vitamin E inhibits the reaction [Curcumin results in decreased expression of CCND1 protein] (PMID 30935902)
- Vitamin E inhibits the reaction [Dinitrochlorobenzene results in increased expression of CD86 protein] (PMID 20457211)
- Vitamin E inhibits the reaction [Ethylmercuric Chloride results in increased expression of CD86 protein] (PMID 20457211)
- Vitamin E inhibits the reaction [Thimerosal results in increased expression of CD86 protein] (PMID 20457211)
- [Selenium co-treated with Vitamin E] results in decreased expression of CDC42BPA mRNA (PMID 19244175)
- [Selenium co-treated with Vitamin E] results in decreased expression of CDK10 mRNA (PMID 19244175)
- Vitamin E inhibits the reaction [Curcumin results in decreased expression of CDKN1A protein] (PMID 30935902)
- CEBPB results in increased susceptibility to Vitamin E (PMID 9359698)
- [Selenium co-treated with Vitamin E] results in increased expression of CEP350 mRNA (PMID 19244175)
- [Selenium co-treated with Vitamin E] results in decreased expression of CEP57 mRNA (PMID 19244175)
- [Selenium co-treated with Vitamin E] results in increased expression of CERT1 mRNA (PMID 19244175)
- [Selenium co-treated with Vitamin E] results in decreased expression of CHD1 mRNA (PMID 19244175)
- [Selenium co-treated with Vitamin E] results in decreased expression of CHPF mRNA (PMID 19244175)
- [Selenium co-treated with Vitamin E] results in increased expression of CLCN3 mRNA (PMID 19244175)
- [Selenium co-treated with Vitamin E] results in increased expression of CLN3 mRNA (PMID 19244175)
- [Selenium co-treated with Vitamin E] results in increased expression of COG4 mRNA (PMID 19244175)
- Vitamin E inhibits the reaction [CYP2E1 protein results in increased expression of COL1A2 mRNA] (PMID 10498651)
- [Selenium co-treated with Vitamin E] results in decreased expression of CREB1 mRNA (PMID 19244175)
- [Eicosapentaenoic Acid co-treated with Docosahexaenoic Acids co-treated with Oleic Acid co-treated with Folic Acid co-treated with Vitamin B 6 co-treated with Vitamin E] results in decreased expression of CRP protein (PMID 17237316)
- [Vitamin E co-treated with Ascorbic Acid co-treated with Folic Acid co-treated with Riboflavin co-treated with Vitamin B 6 co-treated with Vitamin B 12] results in decreased expression of CRP protein (PMID 16517955)
- [Vitamin E co-treated with Ascorbic Acid] results in decreased expression of CRP protein (PMID 16517955)
- [Selenium co-treated with Vitamin E] results in increased expression of CRYBG2 mRNA (PMID 19244175)
- [Selenium co-treated with Vitamin E] results in decreased expression of CSNK1A1 mRNA (PMID 19244175)
- [Selenium co-treated with Vitamin E] results in decreased expression of CSNK1E mRNA (PMID 19244175)
- [Selenium co-treated with Vitamin E] results in increased expression of CSPG4 mRNA (PMID 19244175)
- [Selenium co-treated with Vitamin E] results in increased expression of CSPP1 mRNA (PMID 19244175)
- [Selenium co-treated with Vitamin E] results in decreased expression of CTBP2 mRNA (PMID 19244175)
- [Selenium co-treated with Vitamin E] results in decreased expression of CTDNEP1 mRNA (PMID 19244175)
- Vitamin E inhibits the reaction [Curcumin results in decreased expression of CTNNB1 protein] (PMID 30935902)
- [Selenium co-treated with Vitamin E] results in decreased expression of CUL4A mRNA (PMID 19244175)
- [Selenium co-treated with Vitamin E] results in increased expression of CUTC mRNA (PMID 19244175)
- Vitamin E affects the reaction [Homocysteine results in increased secretion of CXCL8 protein] (PMID 16715183)
- Vitamin E affects the reaction [homocysteine thiolactone results in increased secretion of CXCL8 protein] (PMID 16715183)
- Vitamin E inhibits the reaction [Anthralin results in increased expression of CXCL8 protein] (PMID 9628260)
- Vitamin E inhibits the reaction [Oleic Acid results in increased expression of CXCL8 protein] (PMID 23348005)
- Vitamin E inhibits the reaction [Oleic Acid results in increased secretion of CXCL8 protein] (PMID 26539118)
- Vitamin E inhibits the reaction [Particulate Matter results in increased expression of CXCL8 protein] (PMID 16076765)
- Vitamin E inhibits the reaction [Vehicle Emissions results in increased expression of CXCL8 protein] (PMID 16076765)
- [Vitamin E co-treated with Quercetin co-treated with kaempferol co-treated with 3,4-dihydroxyphenylethanol] results in increased expression of CYCB mRNA (PMID 16797527)
- Vitamin E inhibits the reaction [cinnamaldehyde affects the localization of CYCS protein] (PMID 15566391)
- Vitamin E inhibits the reaction [phenethyl isothiocyanate affects the localization of CYCS protein] (PMID 16054126)
- Vitamin E inhibits the reaction [Arachidonic Acid promotes the reaction [CYP2E1 protein results in increased expression of KLF6 mRNA]] (PMID 22486562)
- Vitamin E inhibits the reaction [[CYP2E1 protein co-treated with Paraquat] results in increased expression of KLF6 protein] (PMID 22486562)
- Vitamin E inhibits the reaction [[CYP2E1 protein co-treated with Vitamin K 3] results in increased expression of KLF6 protein] (PMID 22486562)
- Vitamin E inhibits the reaction [CYP2E1 protein promotes the reaction [Arachidonic Acid results in increased expression of KLF6 mRNA alternative form]] (PMID 22486562)
- [Selenium co-treated with Vitamin E] results in decreased expression of DAPK3 mRNA (PMID 19244175)
- [Selenium co-treated with Vitamin E] results in increased expression of DDX17 mRNA (PMID 19244175)
- [Selenium co-treated with Vitamin E] results in decreased expression of DDX18 mRNA (PMID 19244175)
- [Selenium co-treated with Vitamin E] results in decreased expression of DDX24 mRNA (PMID 19244175)
- [Selenium co-treated with Vitamin E] results in decreased expression of DDX41 mRNA (PMID 19244175)
- [Selenium co-treated with Vitamin E] results in increased expression of DGCR8 mRNA (PMID 19244175)
- [Selenium co-treated with Vitamin E] results in increased expression of DHPS mRNA (PMID 19244175)
- Vitamin E inhibits the reaction [cinnamaldehyde affects the localization of DIABLO protein] (PMID 15566391)
- Vitamin E inhibits the reaction [phenethyl isothiocyanate affects the localization of DIABLO protein] (PMID 16054126)
- [Selenium co-treated with Vitamin E] results in decreased expression of DIPA mRNA (PMID 19244175)
- [Selenium co-treated with Vitamin E] results in increased expression of DMTF1 mRNA (PMID 19244175)
- [Selenium co-treated with Vitamin E] results in decreased expression of DNAJA3 mRNA (PMID 19244175)
- [Selenium co-treated with Vitamin E] results in decreased expression of DNAJC2 mRNA (PMID 19244175)
- [Selenium co-treated with Vitamin E] results in decreased expression of DNAJC7 mRNA (PMID 19244175)
- [Selenium co-treated with Vitamin E] results in increased expression of DOHH mRNA (PMID 19244175)
- [Selenium co-treated with Vitamin E] results in decreased expression of DRC4 mRNA (PMID 19244175)
- [Selenium co-treated with Vitamin E] results in decreased expression of DSC2 mRNA (PMID 19244175)
- [Selenium co-treated with Vitamin E] results in increased expression of E2F6 mRNA (PMID 19244175)
- [Selenium co-treated with Vitamin E] results in increased expression of ECSIT mRNA (PMID 19244175)
- [Selenium co-treated with Vitamin E] results in increased expression of EDNRA mRNA (PMID 19244175)
- [Selenium co-treated with Vitamin E] results in decreased expression of EEF1A2 mRNA (PMID 19244175)
- [Selenium co-treated with Vitamin E] results in increased expression of EIF3A mRNA (PMID 19244175)
- [Selenium co-treated with Vitamin E] results in decreased expression of EIF4G1 mRNA (PMID 19244175)
- [Selenium co-treated with Vitamin E] results in decreased expression of EIF5A mRNA (PMID 19244175)
- [Selenium co-treated with Vitamin E] results in increased expression of EIF6 mRNA (PMID 19244175)
- [Selenium co-treated with Vitamin E] results in decreased expression of ELOA mRNA (PMID 19244175)
- [Selenium co-treated with Vitamin E] results in decreased expression of EMC9 mRNA (PMID 19244175)
- [Selenium co-treated with Vitamin E] results in decreased expression of EML2 mRNA (PMID 19244175)
- [Selenium co-treated with Vitamin E] results in increased expression of ERBB2 mRNA (PMID 19244175)
- [Selenium co-treated with Vitamin E] results in increased expression of ESRP2 mRNA (PMID 19244175)
- [Selenium co-treated with Vitamin E] results in increased expression of EWSR1 mRNA (PMID 19244175)
- [Selenium co-treated with Vitamin E] results in increased expression of EXT1 mRNA (PMID 19244175)
- [Selenium co-treated with Vitamin E] results in decreased expression of EZR mRNA (PMID 19244175)
- Vitamin E results in decreased expression of and results in decreased activity of F2 protein (PMID 10216089)
- [Selenium co-treated with Vitamin E] results in increased expression of F2R mRNA (PMID 19244175)
- Vitamin E inhibits the reaction [Copper results in increased activity of F3 protein] (PMID 7600656)
- Vitamin E inhibits the reaction [Norepinephrine results in increased expression of F3 mRNA] (PMID 23114885)
- Vitamin E results in decreased expression of and results in decreased activity of F3 protein (PMID 10216089)
- [Selenium co-treated with Vitamin E] results in decreased expression of FAM111A mRNA (PMID 19244175)
- [Selenium co-treated with Vitamin E] results in increased expression of FAM149A mRNA (PMID 19244175)
- [Selenium co-treated with Vitamin E] results in decreased expression of FAM3A mRNA (PMID 19244175)
- [Selenium co-treated with Vitamin E] results in increased expression of FARSA mRNA (PMID 19244175)
- [Selenium co-treated with Vitamin E] results in increased expression of FBXO28 mRNA (PMID 19244175)
- [Selenium co-treated with Vitamin E] results in decreased expression of FIG4 mRNA (PMID 19244175)
- [Selenium co-treated with Vitamin E] results in decreased expression of FKBP1A mRNA (PMID 19244175)
